SEED subsystem: Experimental-PTPS

Functional roles, each with the reactions it catalyses.

GTP cyclohydrolase I (EC 3.5.4.16) type 1
  rxn00299: H2O + GTP => Formate + H+ + 7,8-Dihydroneopterin 3'-triphosphate
  rxn00302: H2O + GTP <=> Formamidopyrimidine nucleoside triphosphate
  rxn03174: 2,5-Diamino-6-(5'-triphosphoryl-3',4'-trihydroxy-2'-oxopentyl)- amino-4-oxopyrimidine => H2O + 7,8-Dihydroneopterin 3'-triphosphate
  rxn03419: H2O + Formamidopyrimidine nucleoside triphosphate <=> Formate + H+ + 2,5-Diaminopyrimidine nucleoside triphosphate
  rxn03421: 2,5-Diaminopyrimidine nucleoside triphosphate <=> 2,5-Diamino-6-(5'-triphosphoryl-3',4'-trihydroxy-2'-oxopentyl)- amino-4-oxopyrimidine
GTP cyclohydrolase I (EC 3.5.4.16) type 2
  rxn00299: H2O + GTP => Formate + H+ + 7,8-Dihydroneopterin 3'-triphosphate
  rxn00302: H2O + GTP <=> Formamidopyrimidine nucleoside triphosphate
  rxn03174: 2,5-Diamino-6-(5'-triphosphoryl-3',4'-trihydroxy-2'-oxopentyl)- amino-4-oxopyrimidine => H2O + 7,8-Dihydroneopterin 3'-triphosphate
  rxn03419: H2O + Formamidopyrimidine nucleoside triphosphate <=> Formate + H+ + 2,5-Diaminopyrimidine nucleoside triphosphate
  rxn03421: 2,5-Diaminopyrimidine nucleoside triphosphate <=> 2,5-Diamino-6-(5'-triphosphoryl-3',4'-trihydroxy-2'-oxopentyl)- amino-4-oxopyrimidine
6-pyruvoyl tetrahydrobiopterin synthase (EC 4.2.3.12)
  rxn02986: 7,8-Dihydroneopterin 3'-triphosphate <=> Triphosphate + 6-Pyruvoyltetrahydropterin
Sepiapterin reductase (EC 1.1.1.153)
  rxn01324: NADP + Tetrahydrobiopterin <=> NADPH + H+ + 6-Lactoyl-5,6,7,8-tetrahydropterin
  rxn02985: NADP + 6-Lactoyl-5,6,7,8-tetrahydropterin <=> NADPH + H+ + 6-Pyruvoyltetrahydropterin
FolM Alternative dihydrofolate reductase 1
  rxn00686: NADP + Tetrahydrofolate <=> NADPH + H+ + Dihydrofolate
  rxn01602: NADP + Dihydrofolate <=> NADPH + H+ + Folate
Phenylalanine-4-hydroxylase (EC 1.14.16.1)
  rxn01315: O2 + L-Phenylalanine + Tetrahydrobiopterin => H2O + L-Tyrosine + Dihydrobiopterin
  rxn04989: O2 + L-Phenylalanine + Tetrahydrobiopterin => L-Tyrosine + 4a-Hydroxytetrahydrobiopterin
Dihydroneopterin aldolase (EC 4.1.2.25)
  rxn02504: Dihydroneopterin <=> Glycolaldehyde + 6-hydroxymethyl dihydropterin
Dihydropteroate synthase (EC 2.5.1.15)
  rxn02200: ABEE + 6-hydroxymethyl dihydropterin <=> H2O + Dihydropteroate
  rxn02201: ABEE + 2-Amino-4-hydroxy-6-hydroxymethyl-7-8-dihydropteridinediphosphate => PPi + Dihydropteroate
2-amino-4-hydroxy-6-hydroxymethyldihydropteridine pyrophosphokinase (EC 2.7.6.3)
  rxn02503: ATP + 6-hydroxymethyl dihydropterin <=> AMP + H+ + 2-Amino-4-hydroxy-6-hydroxymethyl-7-8-dihydropteridinediphosphate

Class: Experimental Subsystems